dmbx1a (ZFIN:ZDB-GENE-020117-1)
Organism: Danio rerio
Type: Gene Ontology causal activity model

Annotated activities:
- dmbx1a acts causally upstream of or within camera-type eye development [mutant phenotype: PMID 12142024]
- dmbx1a acts causally upstream of or within regulation of neurogenesis [mutant phenotype: PMID 20860823]
- dmbx1a acts causally upstream of or within regulation of cell cycle [mutant phenotype: PMID 20860823]
- dmbx1a acts causally upstream of or within regulation of neural retina development [genetic interaction: PMID 25872183]
- dmbx1a acts causally upstream of or within retina development in camera-type eye [mutant phenotype: PMID 20860823]
- dmbx1a acts causally upstream of or within midbrain development [mutant phenotype: PMID 20860823]
- dmbx1a acts causally upstream of or within regulation of mitotic cell cycle [genetic interaction: PMID 25872183]